Category: Basal cell membrane
Organism: Homo sapiens
Source: UniProt location, location

Members (23):
ABCC10, ABCC3, ABCC6, CEACAM1, CLCA2, DTNB, INPPL1, KCNQ4, OSCP1, PLEKHG4B, PTPRQ, SCN3A, SLC22A1, SLC22A11, SLC22A2, SLC22A4, SLC22A5, SLC22A6, SLCO1A2, SLCO1B1, SLCO1B3, SLCO2A1, SLCO2B1